# Centrosome;Cytosol;Golgi apparatus
Organism: Homo sapiens
Source: HPA subcellular, main location

Members (2):
1. NAA11, SNCG